MetaCyc pathway: benzoyl-β-D-glucopyranose biosynthesis

2 reactions in ModelSEED biochemistry, ordered through shared intermediates.

1. rxn22030 | RXN-11660.c | Benzoate + UDP-GLUCOSE <=> UDP + benzenecarboxylic acid beta-D-glucose ester | EC 2.4.1.-; dG'0 2.0 +/- 0.6 kcal/mol (eQuilibrator)
2. rxn37088 | RXN-11660.c.metaexp.CPD-12575 | UDP-glucose + Benzoate <=> UDP + benzenecarboxylic acid beta-D-glucose ester | EC 2.4.1.-; dG'0 2.7 +/- 0.7 kcal/mol (eQuilibrator)

Classes: Phenylpropanoid Derivative Biosynthesis; Secondary Metabolite Biosynthesis